Relations of Homo sapiens ZNF546 in Comparative Toxicogenomics Database, through Pathway Commons

ZNF546 is affected by 2-palmitoylglycerol [PMID 37199045]; acrylamide [PMID 32763439]; bisphenol A [PMID 31601247]; butanal [PMID 26079696]; folic acid [PMID 21867686]; methyl methanesulfonate [PMID 23649840]; methylmercury chloride [PMID 28001369]; rifampicin [PMID 24552687]; urethane [PMID 28818685]; valproic acid [PMID 24383497, 26272509].